Causal activity model. Organism: Mus musculus.

1. molecular adaptor activity, enabled by Sppl2c [direct assay: PMID 35960805]
   occurs in: endoplasmic reticulum membrane (part of spermatid) [PMID 35960805]
   part of: protein stabilization (part of fusion of sperm to egg plasma membrane involved in single fertilization) [PMID 35960805]
   directly positively regulates (+) step 2 (Frey1 protein-macromolecule adaptor activity) [direct assay: PMID 35960805]

2. protein-macromolecule adaptor activity, enabled by Frey1 [direct assay: PMID 35960805]
   occurs in: endoplasmic reticulum membrane (part of spermatid) [PMID 35960805]
   part of: maintenance of protein localization in endoplasmic reticulum (part of protein-containing complex assembly (part of fusion of sperm to egg plasma membrane involved in single fertilization)) [PMID 35960805]
   directly negatively regulates (-) step 6 (Sppl2c aspartic-type endopeptidase activity) [direct assay: PMID 35960805]
   is causally upstream of, positive effect (+) step 4 (Izumo1 receptor ligand activity) [direct assay: PMID 35960805]; step 3 (Glipr1l1 molecular adaptor activity) [curator inference: PMID 35960805]

3. molecular adaptor activity, enabled by Glipr1l1 [direct assay: PMID 31672133]
   occurs in: outer acrosomal membrane (part of spermatocyte) [PMID 31672133]
   part of: protein localization involved in acrosome reaction (part of fusion of sperm to egg plasma membrane involved in single fertilization) [PMID 31672133]
   directly positively regulates (+) step 4 (Izumo1 receptor ligand activity) [direct assay: PMID 31672133]

4. receptor ligand activity, enabled by Izumo1 [direct assay: PMID 35960805]
   input: Izumo1r [PMID 24739963]
   occurs in: plasma membrane (part of spermatocyte) [PMID 35960805]
   part of: sperm-egg recognition [PMID 24739963]
   directly positively regulates (+) step 5 (Izumo1r signaling receptor activity) [direct assay: PMID 35960805]

5. signaling receptor activity, enabled by Izumo1r [direct assay: PMID 24739963]
   occurs in: plasma membrane (part of oocyte) [PMID 25209248]
   part of: sperm-egg recognition [PMID 24739963]

6. aspartic-type endopeptidase activity, enabled by Sppl2c [direct assay: PMID 30733280]
   input: Pln [PMID 30733280]
   occurs in: endoplasmic reticulum membrane [PMID 30733280]
   part of: spermatogenesis [PMID 30733280]
   directly positively regulates (+) step 7 (Pln ATPase inhibitor activity) [direct assay: PMID 30733280]

7. ATPase inhibitor activity, enabled by Pln [direct assay: PMID 22971924]
   input: Atp2a2 [PMID 22971924]
   occurs in: endoplasmic reticulum membrane (part of spermatid) [PMID 30733280]
   part of: intracellular calcium ion homeostasis (part of spermatogenesis) [PMID 30733280]

Gene products: Atp2a2, Frey1, Glipr1l1, Izumo1, Izumo1r, Pln, Sppl2c

Model: Regulation of oolemmal binding multimeric complex formation (Mouse)